MIBiG BGC0000324: coelibactin

Organism: Streptomyces coelicolor A3(2) (NCBI taxon 100226)
Biosynthetic class: NRPS, Type I
Locus: AL645882.2, positions 8504461-8529581
Annotation: completeness unknown, quality questionable.

Compounds
coelibactin: bioactivity: ionophore, siderophore

Genes, in cluster order
SCO7681 (CAC17498.1; 553 aa, - strand): putative AMP-binding ligase. predicted role: biosynthetic, additional; domain order AMP-binding
SCO7682 (CAC17499.1; 2229 aa, + strand): putative non-ribosomal peptide synthase. predicted role: biosynthetic; domain order PP-binding - Heterocyclization - AMP-binding - PCP - Heterocyclization - AMP-binding - PCP
SCO7683 (CAC17500.1; 1842 aa, + strand): putative non-ribosomal peptide synthase. predicted role: biosynthetic; domain order Heterocyclization - AMP-binding - cMT - PCP - Thioesterase
SCO7684 (CAC17501.1; 383 aa, + strand): conserved hypothetical protein
SCO7685 (CAC17502.1; 677 aa, + strand): conserved hypothetical protein. predicted role: other
SCO7686 (CAC17503.1; 411 aa, + strand): putative cytochrome P450. predicted role: biosynthetic, additional; domains p450
SCO7687 (CAC17504.1; 277 aa, + strand): putative thioesterase. predicted role: biosynthetic, additional; domain order Thioesterase
SCO7688 (CAC17505.1; 242 aa, + strand): conserved hypothetical protein
SCO7689 (CAC17506.1; 608 aa, + strand): putative ABC transporter ATP-binding protein. predicted role: transport
SCO7690 (CAC17507.1; 587 aa, + strand): putative ABC transporter ATP-binding protein. predicted role: transport
SCO7691 (CAC17508.1; 471 aa, + strand): putative lyase. predicted role: biosynthetic; domains SalSyn

Assembly line
Modules named Unk have no recorded position, so they may be out of order or listed twice.
Module Unk01 on SCO7682 (NRPS type1): adenylation selecting threonine [Structure-based inference]
Module Unk02 on SCO7682 (NRPS type1): adenylation selecting cysteine [Structure-based inference; Sequence-based prediction]
Module Unk03 on SCO7683 (NRPS type1): adenylation selecting cysteine [Structure-based inference; Sequence-based prediction]

References: PMID 12000953, PMID 8843436